Text mining of the figure suggests these Homo sapiens genes: MSN, CORD1, MTOR, CHRNA4, RELA, SYT1, GORASP1, WNK1, NOS2, ISYNA1, ABL2, RERE

Caption: Scheme of fabricating the human umbilical cord mesenchymal stem cell membrane (HucMSCM)‐camouflaged nano complex for miRNA‐mediated spinal cord injury (SCI) repair. The synthetic steps for miRNA‐124‐3p–loaded mesoporous silica nanoparticle (miR‐MSN), rabies virus glycoprotein‐modified HucMSCM, and self‐assembly of CM‐miR‐MSN nano complex are shown. Administrated by tail vein injection in an SCI mouse model, the nano complex can cross the blood‐spinal cord barrier and target the injured spinal cord. Upon entering neurons and microglia, the CM‐miR‐MSN releases miRNA‐124‐3p into the cytoplasm to boost axon regrowth and modulate the local inflammatory microenvironment through the mTOR and P65 pathways, respectively. Original figure created using BioRender.com
Paper: Targeted Repair of Spinal Cord Injury Based on miRNA‐124‐3p–Loaded Mesoporous Silica Camouflaged by Stem Cell Membrane Modified with Rabies Virus Glycoprotein. Xiangchuang Fan, et al. Adv Sci (Weinh). 2024 Jun;11(21). PMC11151008, S1
Pathway figure: Scheme of fabricating the human umbilical cord mesenchymal stem cell membrane (HucMSCM)‐camouflaged nano complex for miRNA‐mediated spinal cord injury (SCI) repair
